Curated chemical-gene interactions, Comparative Toxicogenomics Database
Organism: Homo sapiens

The compound analog binds to protein:
- PPARG (PMID 22070604)

Compound: 5-(3-((3-(5-methoxybenzisoxazol-3-yl)benzimidazol-1-yl)methyl)phenyl)-5-methyloxazolidinedione (MeSH C570539)
